SigA (RNA polymerase sigma factor SigA, sigA, UniProt P06224)

Organism: Bacillus subtilis subsp. subtilis str. 168

Function
Sigma factors are initiation factors that promote the attachment of RNA polymerase to specific initiation sites and are then released. This sigma factor is the primary sigma factor during exponential growth.

Regulation
Spo0A inhibits (-) SigA